RHEA:63784: 1-hexadecanoyl-2-(9Z,12Z-octadecadienoyl)-sn-glycero-3-phosphocholine + a 1-O-(1Z-alkenyl)-sn-glycero-3-phosphoethanolamine = 1-O-(1Z-alkenyl)-2-(9Z,12Z-octadecadienoyl)-sn-glycero-3-phosphoethanolamine + 1-hexadecanoyl-sn-glycero-3-phosphocholine

Left side:
- 1-hexadecanoyl-2-(9Z,12Z-octadecadienoyl)-sn-glycero-3-phosphocholine: CHEBI:73002; formula C42H80NO8P, charge 0; SMILES CCCCC/C=C\C/C=C\CCCCCCCC(=O)O[C@H](COC(=O)CCCCCCCCCCCCCCC)COP(=O)([O-])OCC[N+](C)(C)C
- a 1-O-(1Z-alkenyl)-sn-glycero-3-phosphoethanolamine [1-(Z)-alk-1-enyl-sn-glycero-3-phosphoethanolamine zwitterion]: CHEBI:77288; formula C7H15NO6PR, charge 0; SMILES */C=C\OC[C@@H](O)COP(=O)([O-])OCC[NH3+]
Right side:
- 1-O-(1Z-alkenyl)-2-(9Z,12Z-octadecadienoyl)-sn-glycero-3-phosphoethanolamine [1-(1Z)-alk-1-enyl-2-(9Z,12Z-octadecadienoyl)-sn-glycero-3-phosphoethanolamine zwitterion]: CHEBI:149549; formula C25H45NO7PR, charge 0; SMILES */C=C\OC[C@H](COP(=O)([O-])OCC[NH3+])OC(=O)CCCCCCC/C=C\C/C=C\CCCCC
- 1-hexadecanoyl-sn-glycero-3-phosphocholine: CHEBI:72998; formula C24H50NO7P, charge 0; SMILES CCCCCCCCCCCCCCCC(=O)OC[C@@H](O)COP(=O)([O-])OCC[N+](C)(C)C
Reaction SMILES (left to right): CCCCC/C=C\C/C=C\CCCCCCCC(=O)O[C@H](COC(=O)CCCCCCCCCCCCCCC)COP(=O)([O-])OCC[N+](C)(C)C.*/C=C\OC[C@@H](O)COP(=O)([O-])OCC[NH3+]>>*/C=C\OC[C@H](COP(=O)([O-])OCC[NH3+])OC(=O)CCCCCCC/C=C\C/C=C\CCCCC.CCCCCCCCCCCCCCCC(=O)OC[C@@H](O)COP(=O)([O-])OCC[N+](C)(C)C
Status: approved, chemically balanced.

Enzymes curated in Swiss-Prot (2 proteins, 2 organisms):
- Homo sapiens (Human): PLA2G4C, Cytosolic phospholipase A2 gamma (Q9UP65; physiological direction left-to-right; experimental; PMID:15944408, PMID:19501189)
- Mus musculus (Mouse): Pla2g4c, Cytosolic phospholipase A2 gamma (Q64GA5; physiological direction left-to-right; by similarity)

Literature: PMID:15944408, PMID:19501189
